NAPG (N-ethylmaleimide-sensitive factor attachment protein, gamma)
Signalling relations curated in SPIKE. Organism: Homo sapiens.

- Interacts with: NSF (IP) [PMID 20562859]; STX8 (IP) [PMID 16189514]